Reaction: 6-deoxotyphasterol (MNXM732428) + O2 (MNXM735438) = 6-deoxocastasterone (MNXM735210)
Not balanced or not checked.

The same reaction in each source database:
- ModelSEED: O2 + 6-Deoxotyphasterol = 6-Deoxocastasterone

Names: RXN-777; reac_979

Source identifiers: ModelSEED rxn30929
MetaNetX MNXR179509
